FOXM1 transcription factor network
Signed pathway graph from NCI-PID. Organism: Homo sapiens.
Genes (36): AURKB, BIRC5, BRCA2, CCNB1, CCNB2, CCND1, CDC25B, CDK1, CDK4, CDKN2A, CENPA, CENPB, CENPF, CHEK2, CKS1B, ESR1, ETV5, FOS, FOXM1, GAS1, GSK3A, H2BC1, HSPA1B, LAMA4, MAP2K1, MMP2, MYC, NEK2, NFATC3, ONECUT1, PLK1, RB1, SKP2, SP1, TGFA, XRCC1

CHEK2 activates or gives rise to (+) FOXM1
Cyclin B1/CDK1 activates or gives rise to (+) FOXM1
RB1 is released or formed from Cyclin D1/CDK4, Cyclin A-E1/CDK1-2, RB1/FOXM1C
G2/M transition of mitotic cell cycle activates or gives rise to (+) FOXM1C
GSK3A activates or gives rise to (+) FOXM1C
MAP2K1 activates or gives rise to (+) FOXM1C
FOXM1C is released or formed from RB1/FOXM1C
FOXM1C activates or gives rise to (+) FOXM1C
FOXM1C activates transcription of (+) HIST1H2BA; ESR1; CDC25B; CCNB1; HSPA1B; FOS
FOXM1C/SP1 is a complex of SP1, FOXM1C
FOXM1C/SP1 activates transcription of (+) MYC
response to radiation activates or gives rise to (+) FOXM1
FOXM1 activates transcription of (+) BRCA2; CDC2; CCNB2; MMP2; LAMA4; BIRC5; ETV5; CDC25B; CENPB; XRCC1; AURKB; SKP2; NFATC3; CENPF; NEK2; CENPA; CKS1B; CCNB1; GAS1; PLK1
FOXM1B/p14ARF is a complex of p14ARF, FOXM1
FOXM1B/p14ARF represses transcription of (-) BIRC5; AURKB; PLK1
FOXM1B/Cbp/p300 is a complex of Cbp/p300, FOXM1
FOXM1B/HNF6 is a complex of ONECUT1, FOXM1
FOXM1B/HNF6 activates transcription of (+) ONECUT1; TGFA; CCND1